TTC9B (Homo sapiens): relations recorded in Comparative Toxicogenomics Database
Gene-to-gene relations here were derived automatically, often by joining two papers through a shared chemical. They need not mean that one gene acts on the other.

TTC9B is affected by CGP 52608 [PMID 28238834]; N(alpha)-methyl-L-tryptophan [PMID 31054353]; aldehyde [PMID 25014914]; aristolochic acid A [PMID 33212167]; benzo[a]pyrene [PMID 27901495]; butanal [PMID 26079696]; lead(0) [PMID 28903495]; niclosamide [PMID 36318118]; pentanal [PMID 26079696]; propanal [PMID 26079696]; valproic acid [PMID 21427059, 28001369]; vorinostat [PMID 27188386].
TTC9B is in a complex with RORA.